4-cresol sulfate
Rattus norvegicus, Comparative Toxicogenomics Database, MeSH C408690

4-cresol sulfate results in increased expression of protein:
- Cyba, Nox4, Tgfb1 (PMID 23325087)

4-cresol sulfate results in increased phosphorylation of protein:
- H2ax, Mtor (PMID 35839976)

4-cresol sulfate results in increased expression of mRNA:
- Myh7, Nppb (PMID 35839976)

4-cresol sulfate results in decreased expression of protein:
- Sirt6 (PMID 35839976)

4-cresol sulfate results in increased ubiquitination of protein:
- Sirt6 (PMID 35839976)

Interactions in context:
- KL protein inhibits the reaction [4-cresol sulfate results in increased phosphorylation of H2AX protein] (PMID 35839976)
- SIRT6 protein affects the reaction [KL protein inhibits the reaction [4-cresol sulfate results in increased phosphorylation of H2AX protein]] (PMID 35839976)
- KL protein inhibits the reaction [4-cresol sulfate results in decreased expression of SIRT6 protein] (PMID 35839976)
- KL protein inhibits the reaction [4-cresol sulfate results in increased expression of MYH7 mRNA] (PMID 35839976)
- KL protein inhibits the reaction [4-cresol sulfate results in increased expression of NPPB mRNA] (PMID 35839976)
- KL protein inhibits the reaction [4-cresol sulfate results in increased phosphorylation of MTOR protein] (PMID 35839976)
- KL protein inhibits the reaction [4-cresol sulfate results in increased ubiquitination of SIRT6 protein] (PMID 35839976)
- SIRT6 protein promotes the reaction [KL protein inhibits the reaction [4-cresol sulfate results in increased expression of MYH7 mRNA]] (PMID 35839976)
- SIRT6 protein promotes the reaction [KL protein inhibits the reaction [4-cresol sulfate results in increased expression of NPPB mRNA]] (PMID 35839976)
- SIRT6 protein promotes the reaction [KL protein inhibits the reaction [4-cresol sulfate results in increased phosphorylation of MTOR protein]] (PMID 35839976)
- MYH7 protein inhibits the reaction [4-cresol sulfate results in increased expression of NPPB mRNA] (PMID 35839976)

Effects on cell and tissue processes:
- 4-cresol sulfate results in increased apoptotic process, in Myocytes, Cardiac (PMID 35839976)
- KL protein inhibits the reaction [4-cresol sulfate results in increased apoptotic process], in Myocytes, Cardiac (PMID 35839976)
- SIRT6 protein promotes the reaction [KL protein inhibits the reaction [4-cresol sulfate results in increased apoptotic process]], in Myocytes, Cardiac (PMID 35839976)
- 4-cresol sulfate results in decreased creatinine metabolic process, in Serum (PMID 23325087)
- [4-cresol sulfate results in decreased creatinine metabolic process] which results in increased abundance of Creatinine, in Serum (PMID 23325087)
- 4-cresol sulfate results in increased DNA modification, in Kidney (PMID 23325087)
- [4-cresol sulfate results in increased DNA modification] which results in increased abundance of 8-Hydroxy-2'-Deoxyguanosine, in Kidney (PMID 23325087)
- [paclobutrazol affects hydrocarbon metabolic process] which results in increased abundance of 4-cresol sulfate, in Serum (PMID 35298131)
- [paclobutrazol affects hydrocarbon metabolic process] which results in increased abundance of 4-cresol sulfate, in Urine (PMID 35298131)
- 4-cresol sulfate results in increased positive regulation of superoxide anion generation, in Kidney (PMID 23325087)
- 4-cresol sulfate results in increased protein oxidation, in Kidney (PMID 23325087)
- 4-cresol sulfate results in decreased urate metabolic process, in Serum (PMID 23325087)
- [4-cresol sulfate results in decreased urate metabolic process] which results in increased abundance of Urea, in Serum (PMID 23325087)
